Possible Homo sapiens genes, matched automatically to the figure's text: MFAP1, NHS, PUDP

Caption: Mycothiol biosynthetic pathway (upper), and proposed bacillithiol biosynthetic pathway (lower).
Paper: CHARACTERIZATION OF THE N-ACETYL-α-D-GLUCOSAMINYL L-MALATE SYNTHASE (BshA) AND DEACETYLASE (BshB) FUNCTIONS FOR BACILLITHIOL BIOSYNTHESIS IN Bacillus anthracis. Derek Parsonage, et al. Biochemistry. ;49(38):8398-8414. PMC2943542, F2
Pathway figure: Mycothiol biosynthetic pathway (upper), and proposed bacillithiol biosynthetic pathway (lower)
